USH2 complex
Type: complex
Organism: Homo sapiens
Identifier: SIGNOR-C622
Members: PDZD7, USH2A, WHRN, ADGRV1

Curated causal relations that act on it:
- ADGRV1 (Adhesion G protein-coupled receptor V1) is a component of USH2 complex (complex).
  Evidence (PMID 33193648; Homo sapiens): The USH2 proteins usherin, ADGRV1, and whirlin interact with one another to form a multiprotein complex called the ankle link (or USH2) complex within the cytoplasmic region of ankle links
- PDZD7 (PDZ domain-containing protein 7) is a component of USH2 complex (complex).
  Evidence (PMID 33193648; Homo sapiens): The USH2 proteins usherin, ADGRV1, and whirlin interact with one another to form a multiprotein complex called the ankle link (or USH2) complex within the cytoplasmic region of ankle links
- USH2A (Usherin) is a component of USH2 complex (complex).
  Evidence (PMID 33193648; Homo sapiens): The USH2 proteins usherin, ADGRV1, and whirlin interact with one another to form a multiprotein complex called the ankle link (or USH2) complex within the cytoplasmic region of ankle links
- WHRN (Whirlin) is a component of USH2 complex (complex).
  Evidence (PMID 33193648; Homo sapiens): The USH2 proteins usherin, ADGRV1, and whirlin interact with one another to form a multiprotein complex called the ankle link (or USH2) complex within the cytoplasmic region of ankle links